Possible Homo sapiens genes, matched automatically to the figure's text: GPX4, NUCLEOLIN, SP1, GAPDH, HNRNPK, MECP2, GH1, EGF, PRDX5, SDHB

Caption: Regulated processes are represented by backgrounds of different colors (indicated in the figure). Regulatory events are displayed using arrows and documented by the figure, and were supported by the literature. The references linked to each protein were generated by the software and are not listed.
Paper: Bisphenol-A Affects Male Fertility via Fertility-related Proteins in Spermatozoa. Md Saidur Rahman, et al. Sci Rep. 2015;5:9169. PMC4360475, F6
Pathway figure: Bisphenol-A Affects Male Fertility via Fertility-related Proteins in Spermatozoa
